MNXR205173: reaction in the MetaNetX namespace

Reaction: CDP-choline (MNXM1103046) + N-acylsphingosine (MNXM1563937) = CMP (MNXM1103302) + Sphingomyelin (homo sapiens) (MNXM5930)
Not balanced or not checked.

The same reaction in each source database:
- VMH HMR_0763: N-acylsphingosine + CDPcholine => h + CMP + sphingomyelin betaine
